Relations of Homo sapiens COL18A1 in Comparative Toxicogenomics Database, through Pathway Commons
Pathway Commons computed the links between genes from records about chemicals. Many just mean that two genes share a chemical or a treatment in the cited papers.

COL18A1 controls expression of VEGFA [PMID 17627616].
COL18A1 has its expression controlled by ESR2; INS [PMID 28628672]; NOG [PMID 27188386].
COL18A1 has its state changed by FLOT1 [PMID 22669515, 25895662]; FLOT2 [PMID 22669515, 25895662].
COL18A1 is affected by 1-naphthyl isothiocyanate [PMID 27344345]; 17alpha-ethynylestradiol [PMID 27344345]; 17beta-estradiol [PMID 16009131, 20404318]; 2,3,7,8-tetrachlorodibenzodioxine [PMID 21296121, 27913140]; 2,4-dibromophenyl 2,4,6-tribromophenyl ether [PMID 31675489]; 3,3',5,5'-tetrabromobisphenol A [PMID 31675489]; 3-Nitrobenzanthrone [PMID 34036453]; 3-isobutyl-1-methyl-7H-xanthine [PMID 28628672]; Aflatoxin B2 alpha [PMID 30157460]; Arsenic [PMID 25304211]; CH-223191 [PMID 28655636]; N(alpha)-methyl-L-tryptophan [PMID 31054353]; N-Nitrosopyrrolidine [PMID 32234424]; N-acetyl-L-cysteine [PMID 13679210]; N-methyl-4-phenylpyridinium [PMID 24810058]; Nor-9-carboxy-delta9-THC [PMID 30521419]; O-methyleugenol [PMID 32234424]; Resveratrol [PMID 23224687, 23557933]; SB 203580 [PMID 13679210]; Selenium [PMID 19244175]; Vitamin E [PMID 19244175]; Zinc deficiency [PMID 22171008]; aflatoxin B1 [PMID 19770486, 20106945, 22100608, 27153756, 30157460]; all-trans-retinoic acid [PMID 23724009]; arachidonic acid [PMID 16704987].
COL18A1 is affected by aristolochic acid A [PMID 33212167]; benzo[a]pyrene [PMID 19770486, 21839799, 26238291, 27901495, 32234424]; benzo[e]pyrene [PMID 30157460]; bisphenol A [PMID 21786754, 25181051, 30903817]; bisphenol F [PMID 28628672]; butanal [PMID 26079696]; capsaicin [PMID 21310942]; carbamazepine [PMID 25979313]; chlorpromazine [PMID 27344345]; cisplatin [PMID 27392435]; cobalt dichloride [PMID 13679210, 24386269]; cyclosporin A [PMID 20106945, 25562108, 27989131]; cytarabine [PMID 21198554]; dexamethasone [PMID 28628672]; dioxygen [PMID 13679210, 24205000]; dorsomorphin [PMID 27188386]; fenhexamid [PMID 25461557]; fulvestrant [PMID 31601247]; genistein [PMID 16705744, 20884965]; hydrogen peroxide [PMID 20044591]; indometacin [PMID 28628672]; ivermectin [PMID 32959892]; methapyrilene [PMID 30157460]; myclobutanil [PMID 25461557]; ozone [PMID 35430440].
COL18A1 is affected by paclitaxel [PMID 19682730]; paracetamol [PMID 29067470, 33387578]; perfluorooctanoic acid [PMID 26879310]; phenylmercury acetate [PMID 26272509, 27188386]; phenytoin [PMID 14741686]; quercetin [PMID 21632981]; reactive oxygen species [PMID 13679210]; silicon dioxide [PMID 25895662]; silver molecular entity [PMID 29703973]; sodium arsenite [PMID 28589171, 29301061, 34032870, 37682722]; succimer [PMID 26378955]; sunitinib [PMID 31533062]; temozolomide [PMID 31758290]; titanium dioxide [PMID 23825117]; triacsin C [PMID 16704987]; valproic acid [PMID 23179753, 27188386, 29154799]; wortmannin [PMID 13679210]; zoledronic acid [PMID 24714768].